Ortholog: Simplexvirus ICP47 protein
KEGG ortholog K19446
Symbol: US12

Pathways
- Virion - Herpesvirus (map03266)
- Herpes simplex virus 1 infection (map05168)

Networks
- Herpes simplex virus 1 (HSV-1) (nt06168)
- HSV ICP47 to antigen processing and presentation by MHC class I molecules (N00581)
- HSV VP16 to Oct-1-mediated transcription (N00588)

Functional classification
- KEGG Orthology (KO) > Brite Hierarchies > Viral protein families > Viral proteins
- Viral proteins > dsDNA viruses > Human herpes simplex virus 1/2

References
- York IA et al. A cytosolic herpes simplex virus protein inhibits antigen presentation to CD8+ T lymphocytes. Cell 77:525-35 (1994) PMID:8187174
